XAF1: innate immunity interactions
Curated in InnateDB. Organism: Homo sapiens.

APP physically associates with XAF1 (physical association). protein array, PMID 21832049